Relations between molecules in a Homo sapiens pathway from NCI Pathway Interaction Database.
Pathway Commons derived these pairs by rule from the database's reactions. Any PMIDs belong to those reactions, and may not test the pair.

Each of APH1A, APH1B, NCSTN, PSEN1, PSENEN changes the state of SDC3 [PMID 14504279].
PTN changes the state of SDC3 [PMID 8175719, 9553134, 16908672]; SRC [PMID 8175719, 9553134, 14563642, 16908672, 18097461, 19459784].
PRRT2 controls phosphorylation of SDC3 [PMID 8528141].
PTN controls phosphorylation of CTTN, SRC [PMID 8175719, 9553134, 16908672].
Found in complexes with one another: CTTN, FYN, SDC3.
Found in complexes with one another: AGRP, MC4R, SDC3.
Found in complexes with one another: FGFR2, FGFR3, SDC3 [PMID 15689573].
Found in complexes with one another: CTTN, SDC3, SRC.
Found in complexes with one another: CASK, SDC3.
Found in complexes with one another: CXCL8, SDC3.
Found in complexes with one another: EGFR, SDC3.
Found in complexes with one another: NCAN, SDC3.
Found in complexes with one another: APH1A, APH1B, NCSTN, PSEN1, PSENEN [PMID 10206645, 12297508, 12740439, 12794186, 14681455, 15274632 and 5 more].
Found in complexes with one another: FGF23, FGFR3 [PMID 15689573].
Found in complexes with one another: MC4R, POMC.
Found in complexes with one another: FGF19, FGFR4 [PMID 15689573, 17627937].

Genes (23): AGRP, APH1A, APH1B, CASK, CTTN, CXCL8, EGFR, FGF19, FGF23, FGFR2, FGFR3, FGFR4, FYN, MC4R, NCAN, NCSTN, POMC, PRRT2, PSEN1, PSENEN, PTN, SDC3, SRC

Pathway: Syndecan-3-mediated signaling events